Enzyme: DYRK2 (dual specificity tyrosine phosphorylation regulated kinase 2)
Organism: Homo sapiens
Source: iPTMnet

Substrates (phosphorylation sites) (17):
- CARHSP1 (calcium regulated heat stable protein 1): S30 (SIGNOR); S32 (SIGNOR); S41 (SIGNOR); PMID 15910284, 21177848
- DCX (doublecortin): S306 (UniProt); PMID 22359282
- DPYSL2 (dihydropyrimidinase like 2): S522 (neXtProt); S522 (UniProt); PMID 15466863, 16611631, 10757975
- DPYSL3 (dihydropyrimidinase like 3): S522 (neXtProt); S518 (SIGNOR); T509 (SIGNOR); T514 (SIGNOR); S522 (UniProt); PMID 15466863, 16611631
- DYRK2 (dual specificity tyrosine phosphorylation regulated kinase 2): Y382 (neXtProt); Y382 (UniProt); PMID 18491313, 22998443, 9748265
- EIF2B5 (eukaryotic translation initiation factor 2B subunit epsilon): S544 (UniProt); PMID 18088087
- EIF4EBP1 (eukaryotic translation initiation factor 4E binding protein 1): S101 (neXtProt); S65 (neXtProt); S101 (UniProt); S65 (UniProt); PMID 12588975
- GLI2 (GLI family zinc finger 2): S1011 (neXtProt); S388 (neXtProt); S1011 (UniProt); S388 (UniProt); PMID 18455992
- GYS1 (glycogen synthase 1): S641 (neXtProt); PMID 14593110
- JUN (Jun proto-oncogene, AP-1 transcription factor subunit): S243 (neXtProt); S243 (SIGNOR); S243 (UniProt); PMID 20831597, 22307329, 1846781
- KATNA1 (katanin catalytic subunit A1): S109 (neXtProt); S42 (neXtProt); T133 (neXtProt); S109 (SIGNOR); S42 (SIGNOR); T133 (SIGNOR); S109 (UniProt); S42 (UniProt); T133 (UniProt); PMID 19287380
- MAPT (microtubule associated protein tau): T529 (neXtProt); T529 (UniProt); PMID 11311121, 15546861
- MYC (MYC proto-oncogene, bHLH transcription factor): S77 (UniProt); PMID 15103331
- SIAH2 (siah E3 ubiquitin protein ligase 2): S16 (neXtProt); S28 (neXtProt); S68 (neXtProt); T119 (neXtProt); T26 (neXtProt); S16 (SIGNOR); S28 (SIGNOR); S68 (SIGNOR); T119 (SIGNOR); T26 (SIGNOR); S16 (UniProt); S28 (UniProt); S68 (UniProt); T119 (UniProt); T26 (UniProt); PMID 22878263
- STAT3 (signal transducer and activator of transcription 3): S727 (UniProt); PMID 12763138
- TERT (telomerase reverse transcriptase): S457 (UniProt); PMID 23362280
- TP53 (tumor protein p53): S46 (neXtProt); S46 (SIGNOR); S46 (UniProt); PMID 17349958, 19965871, 11740489
